# 2-(Thiiran-2-yl)acetonitrile
KEGG compound C22643

Properties
* Formula: C4H5NS
* Exact mass: 99.0143
* Mol weight: 99.16

Reactions
* N-(Sulfonatooxy)prop-2-enimidothioate <=> 2-(Thiiran-2-yl)acetonitrile + Sulfate (R13134, EC 4.8.1.8)

Pathways
* Glucosinolate biosynthesis (map00966)

Cross-references
* PubChem: 497620002
